One subsystem of iWFL_1372, a genome-scale metabolic model of Escherichia coli W: 56 reactions and 43 genes.

- ATP [cytosol] + Core oligosaccharide lipid A [cytosol] + H2O [cytosol] → ADP [cytosol] + Core oligosaccharide lipid A [periplasm] + H+ [cytosol] + Phosphate [cytosol]. Core oligosaccharide lipid A transport via ABC system (periplasm), encoded by msbA.
- Core oligosaccharide lipid A + Undecaprenyl diphosphate → Core oligosaccharide lipid A diphosphate + Undecaprenyl phosphate in the periplasm. Lipid A core kinase (periplasm), encoded by lpxT.
- ATP [cytosol] + Core oligosaccharide lipid A diphosphate [periplasm] + H2O [cytosol] → ADP [cytosol] + Core oligosaccharide lipid A diphosphate [extracellular space] + H+ [cytosol] + Phosphate [cytosol]. Core oligosaccharide lipid A diphosphate transport via ABC system (periplasm to extracellular), encoded by lptA and lptB and lptC and lptF and lptG.
- Undecaprenyl phosphate [periplasm] → Undecaprenyl phosphate [cytosol]. Undecaprenyl phosphate transport (cytoplasm to periplasm), no gene assigned.
- Undecaprenyl phosphate + Uridine 5''-diphospho-{beta}-4-deoxy-4-formamido-L-arabinose → Undecaprenyl phosphate-4-amino-4-formyl-L-arabinose + UDP in the cytosol. Undecaprenyl phosphate-L-Ara4FN transferase, encoded by arnC.
- H2O + Undecaprenyl phosphate-4-amino-4-formyl-L-arabinose → Formate + Undecaprenyl phosphate-4-amino-4-deoxy-L-arabinose in the cytosol. Undecaprenyl phosphate-L-Ara4FN formylase, encoded by arnD.
- Undecaprenyl phosphate-4-amino-4-deoxy-L-arabinose [cytosol] → Undecaprenyl phosphate-4-amino-4-deoxy-L-arabinose [periplasm]. Transport (cytoplasm to periplasm), encoded by arnE and arnF.
- Core oligosaccharide lipid A + Undecaprenyl phosphate-4-amino-4-deoxy-L-arabinose → 4-Amino-4-deoxy-L-arabinose modified core oligosaccharide lipid A + Undecaprenyl phosphate in the periplasm. 4-amino-4-deoxy-L-arabinotransferase (LPS lipid A modification, periplasmic face of membrane)), encoded by arnT.
- 4-Amino-4-deoxy-L-arabinose modified core oligosaccharide lipid A [periplasm] + ATP [cytosol] + H2O [cytosol] → 4-Amino-4-deoxy-L-arabinose modified core oligosaccharide lipid A [extracellular space] + ADP [cytosol] + H+ [cytosol] + Phosphate [cytosol]. Arabinose modified core oligosaccharide lipid A transport via ABC system (periplasm to extracellular), encoded by lptA and lptB and lptC and lptF and lptG.
- ATP [cytosol] + Core oligosaccharide lipid A [periplasm] + H2O [cytosol] → ADP [cytosol] + Core oligosaccharide lipid A [extracellular space] + H+ [cytosol] + Phosphate [cytosol]. Core oligosaccharide lipid A transport via ABC system (periplasm to extracellular), encoded by lptA and lptB and lptC and lptF and lptG.
- Core oligosaccharide lipid A + H+ + Hexadecanoate (n-C16:0) → H2O + Hepta-acylated core oligosaccharide lipid A (E. coli) in the extracellular space. Core oligosaccharide lipid A:hexadecanoate transferase (n-C16:0) (extracellular membrane), encoded by pagP.
- ATP [cytosol] + (enterobacterial common antigen)x4 core oligosaccharide lipid A [periplasm] + H2O [cytosol] → ADP [cytosol] + (enterobacterial common antigen)x4 core oligosaccharide lipid A [extracellular space] + H+ [cytosol] + Phosphate [cytosol]. Enterobacterial common antigen (x4) core oligosaccharide lipid A transport via ABC system (periplasm to extracellular), encoded by lptA and lptB and lptC and lptF and lptG.
- Undecaprenyl-diphospho N-acetylglucosamine-N-acetylmannosaminuronate-N-acetamido-4,6-dideoxy-D-galactose [cytosol] → Undecaprenyl-diphospho N-acetylglucosamine-N-acetylmannosaminuronate-N-acetamido-4,6-dideoxy-D-galactose [periplasm]. Enterobacterial common antigen transferase (flippase, cytoplasm to periplasm), encoded by wzxE.
- 2 Undecaprenyl-diphospho N-acetylglucosamine-N-acetylmannosaminuronate-N-acetamido-4,6-dideoxy-D-galactose → (enterobacterial common antigen)x2 undecaprenyl-diphosphate + H+ + Undecaprenyl diphosphate in the periplasm. Enterobacterial common antigen polymerase (periplasm), encoded by wzyE and wzzE.
- (enterobacterial common antigen)x2 undecaprenyl-diphosphate + Undecaprenyl-diphospho N-acetylglucosamine-N-acetylmannosaminuronate-N-acetamido-4,6-dideoxy-D-galactose → (enterobacterial common antigen)x3 undecaprenyl-diphosphate + H+ + Undecaprenyl diphosphate in the periplasm. Enterobacterial common antigen polymerase (periplasm), encoded by wzyE and wzzE.
- (enterobacterial common antigen)x3 undecaprenyl-diphosphate + Undecaprenyl-diphospho N-acetylglucosamine-N-acetylmannosaminuronate-N-acetamido-4,6-dideoxy-D-galactose → (enterobacterial common antigen)x4 undecaprenyl-diphosphate + H+ + Undecaprenyl diphosphate in the periplasm. Enterobacterial common antigen polymerase (periplasm), encoded by wzyE and wzzE.
- Inner core oligosaccharide lipid A (E coli) + UDPglucose → Glucosyl-inner core oligosaccharide lipid A + H+ + UDP in the cytosol. Glucosyltransferase I (LPS core synthesis), encoded by waaG.
- ATP [cytosol] + H2O [cytosol] + KDO(2)-lipid IV(A) [periplasm] → ADP [cytosol] + H+ [cytosol] + KDO(2)-lipid IV(A) [extracellular space] + Phosphate [cytosol]. KDO(2)-lipid IV A transport via ABC system (periplasm to extracellular), encoded by lptA and lptB and lptC and lptF and lptG.
- D-Arabinose 5-phosphate + H2O + Phosphoenolpyruvate → 3-Deoxy-D-manno-octulosonate 8-phosphate + Phosphate in the cytosol. 3-deoxy -D-manno-octulosonic -acid 8-phosphate synthase (EC 2.5.1.55), encoded by kdsA.
- H2O + 3-Deoxy-D-manno-octulosonate 8-phosphate → 3-Deoxy-D-manno-2-octulosonate + Phosphate in the cytosol. 3-deoxy-manno-octulosonate-8-phosphatase (EC 3.1.3.45), encoded by kdsC.
- CTP + 3-Deoxy-D-manno-2-octulosonate → CMP-3-deoxy-D-manno-octulosonate + Diphosphate in the cytosol. 3-deoxy-manno-octulosonate cytidylyltransferase (EC 2.7.7.38), encoded by kdsB.
- CMP-3-deoxy-D-manno-octulosonate + 2,3,2'3'-Tetrakis(beta-hydroxymyristoyl)-D-glucosaminyl-1,6-beta-D-glucosamine 1,4'-bisphosphate → CMP + H+ + KDO-lipid IV(A) in the cytosol. 3-deoxy-D-manno-octulosonic acid transferase (EC 2.4.99.12), encoded by waaA.
- CMP-3-deoxy-D-manno-octulosonate + KDO-lipid IV(A) → CMP + H+ + KDO(2)-lipid IV(A) in the cytosol. 3-deoxy-D-manno-octulosonic acid transferase (EC 2.4.99.13), encoded by waaA.
- Dodecanoyl-ACP (n-C12:0ACP) + KDO(2)-lipid IV(A) → Acyl carrier protein + KDO(2)-lipid IV(A) with laurate in the cytosol. Endotoxin Synthesis (lauroyl transferase) (EC 2.3.1.241), encoded by lpxL.
- (R)-3-Hydroxytetradecanoyl-[acyl-carrier protein] + UDP-N-acetyl-D-glucosamine ⇌ Acyl carrier protein + UDP-3-O-(3-hydroxytetradecanoyl)-N-acetylglucosamine in the cytosol. UDP-N-acetylglucosamine acyltransferase (EC 2.3.1.129), encoded by acpP and lpxA.
- H2O + UDP-3-O-(3-hydroxytetradecanoyl)-N-acetylglucosamine → Acetate + UDP-3-O-(3-hydroxytetradecanoyl)-D-glucosamine in the cytosol. UDP-3-O-acetylglucosamine deacetylase (EC 3.5.1.108), encoded by lpxC.
- (R)-3-Hydroxytetradecanoyl-[acyl-carrier protein] + UDP-3-O-(3-hydroxytetradecanoyl)-D-glucosamine → Acyl carrier protein + H+ + UDP-2,3-bis(3-hydroxytetradecanoyl)glucosamine in the cytosol. UDP-3-O-(3-hydroxymyristoyl)glucosamine acyltransferase (EC 2.3.1.191), encoded by lpxD.
- 2,3-Bis(3-hydroxytetradecanoyl)-beta-D-glucosaminyl 1-phosphate + UDP-2,3-bis(3-hydroxytetradecanoyl)glucosamine → H+ + Lipid A Disaccharide + UDP in the cytosol. Lipid A disaccaride synthase (EC 2.4.1.182), encoded by lpxB.
- ATP + Lipid A Disaccharide → ADP + H+ + 2,3,2'3'-Tetrakis(beta-hydroxymyristoyl)-D-glucosaminyl-1,6-beta-D-glucosamine 1,4'-bisphosphate in the cytosol. Tetraacyldisaccharide 4'kinase (EC 2.7.1.130), encoded by lpxK.
- H2O + UDP-2,3-bis(3-hydroxytetradecanoyl)glucosamine → 2 H+ + 2,3-Bis(3-hydroxytetradecanoyl)-beta-D-glucosaminyl 1-phosphate + UMP in the cytosol. UDP-sugar hydrolase (EC 3.6.1.54), encoded by lpxH.
- KDO(2)-lipid IV(A) with laurate + Myristoyl-ACP (n-C14:0ACP) → Acyl carrier protein + KDO(2)-lipid (A) in the cytosol. Endotoxin Synthesis (myristoyl transferase) (EC 2.3.1.243), encoded by lpxM.
- ADP-L-glycero-D-manno-heptose + KDO(2)-lipid (A) → ADP + H+ + Heptosyl-kdo2-lipidA in the cytosol. Heptosyltransferase I (LPS core synthesis) (EC 2.4), encoded by waaC.
- ADP-L-glycero-D-manno-heptose + Heptosyl-kdo2-lipidA → ADP + H+ + Heptosyl-heptosyl-kdo2-lipidA in the cytosol. Heptosyltransferase II (LPS core synthesis) (EC 2), encoded by waaF.
- ATP + Heptosyl-heptosyl-kdo2-lipidA → ADP + H+ + Phospho-heptosyl-heptosyl-kdo2-lipidA in the cytosol. LPS heptose kinase I (LPS core synthesis), encoded by waaP.
- ADP-L-glycero-D-manno-heptose + Phospho-heptosyl-heptosyl-kdo2-lipidA → ADP + H+ + Heptosyl-phospho-heptosyl-heptosyl-kdo2-lipidA in the cytosol. Heptosyltransferase III (LPS core synthesis), encoded by waaQ.
- ATP [cytosol] + H2O [cytosol] + KDO(2)-lipid (A) [cytosol] → ADP [cytosol] + H+ [cytosol] + KDO(2)-lipid (A) [periplasm] + Phosphate [cytosol]. Lipid A transport via ABC system (periplasm), encoded by msbA.
- ATP [cytosol] + H2O [cytosol] + KDO(2)-lipid (A) [periplasm] → ADP [cytosol] + H+ [cytosol] + KDO(2)-lipid (A) [extracellular space] + Phosphate [cytosol]. Lipid A transport via ABC system (periplasm to extracellular), encoded by lptA and lptB and lptC and lptF and lptG.
- H+ + Hexadecanoate (n-C16:0) + KDO(2)-lipid (A) → H2O + Hepta-acylated KDO(2)-lipid (A) in the extracellular space. Lipid A:hexadecanoate transferase (n-C16:0) (extracellular membrane), encoded by pagP.
- KDO(2)-lipid (A) + Phosphatidylethanolamine (dihexadec-9enoyl, n-C16:1) → 1,2-Diacyl-sn-glycerol (dihexadec-9-enoyl, n-C16:1) + Phosphoethanolamine KDO(2)-lipid (A) in the periplasm. Phosphoethanolamine transferase (c-C16:1), encoded by eptB.
- ATP [cytosol] + Phosphoethanolamine KDO(2)-lipid (A) [periplasm] + H2O [cytosol] → ADP [cytosol] + Phosphoethanolamine KDO(2)-lipid (A) [extracellular space] + H+ [cytosol] + Phosphate [cytosol]. Phosphoethanolamine lipid A transport via ABC system (periplasm to extracellular), encoded by lptA and lptB and lptC and lptF and lptG.
- KDO(2)-lipid (A) + Phosphatidylethanolamine (dioctadec-11-enoyl, n-C18:1) → 1,2-Diacyl-sn-glycerol (dioctadec-11-enoyl, n-C18:1) + Phosphoethanolamine KDO(2)-lipid (A) in the periplasm. Phosphoethanolamine transferase (c-C16:1), encoded by eptB.
- Cis-hexadec-9-enoyl-[acyl-carrier protein] (n-C16:1) + KDO(2)-lipid IV(A) → Acyl carrier protein + KDO(2)-lipid IV(A) with palmitoleoyl in the cytosol. Endotoxin Synthesis (palmitoleoyl ACP), encoded by lpxP.
- KDO(2)-lipid IV(A) with palmitoleoyl + Myristoyl-ACP (n-C14:0ACP) → Acyl carrier protein + Cold adapted KDO(2)-lipid (A) in the cytosol. Endotoxin Synthesis (myristoyl transferase), encoded by lpxM.
- ATP [cytosol] + H2O [cytosol] + Cold adapted KDO(2)-lipid (A) [cytosol] → ADP [cytosol] + H+ [cytosol] + Cold adapted KDO(2)-lipid (A) [periplasm] + Phosphate [cytosol]. Lipid (cold) A transport via ABC system (periplasm), encoded by msbA.
- ATP [cytosol] + H2O [cytosol] + Cold adapted KDO(2)-lipid (A) [periplasm] → ADP [cytosol] + H+ [cytosol] + Cold adapted KDO(2)-lipid (A) [extracellular space] + Phosphate [cytosol]. Cold lipid A transport via ABC system (periplasm to extracellular), encoded by lptA and lptB and lptC and lptF and lptG.
- ATP [cytosol] + H2O [cytosol] + (O16 antigen)x4 core oligosaccharide lipid A [periplasm] → ADP [cytosol] + H+ [cytosol] + (O16 antigen)x4 core oligosaccharide lipid A [extracellular space] + Phosphate [cytosol]. O16 antigen (x4) core oligosaccharide lipid A transport via ABC system (periplasm to extracellular), encoded by lptA and lptB and lptC and lptF and lptG.
- Acetyl-CoA + Rhamanosyl-N-acetylglucosamyl-undecaprenyl diphosphate → O-acetyl-rhamanosyl-N-acetylglucosamyl-undecaprenyl diphosphate + CoA in the cytosol. Rhamanosyl-N-acetylglucosamyl-undecaprenyl diphosphate O-acetyltransferase (LPS O16 antigen biosynthesis), encoded by wbbJ.
- Galactofuranosyl-glucosyl-O-acetyl-rhamanosyl-N-acetylglucosamyl-undecaprenyl diphosphate + UDPglucose → H+ + O16 antigen undecaprenyl diphosphate + UDP in the cytosol. Glucosyltransferase II (LPS O16 antigen biosynthesis), no gene assigned.
- Sedoheptulose 7-phosphate → D-Glycero-D-manno-heptose 7-phosphate in the cytosol. Sedoheptulose 7-phosphate isomerase (EC 5.3.1.28), encoded by lpcA.
- ATP + D-Glycero-D-manno-heptose 7-phosphate → ADP + D-Glycero-D-manno-heptose 1,7-bisphosphate + H+ in the cytosol. D-glycero-D-manno-heptose 7-phosphate kinase, encoded by rfaE.
- D-Glycero-D-manno-heptose 1,7-bisphosphate + H2O → D-Glycero-D-manno-heptose 1-phosphate + Phosphate in the cytosol. D-glycero-D-manno-heptose 1,7-bisphosphate phosphatase, encoded by gmhB.
- ATP + D-Glycero-D-manno-heptose 1-phosphate + H+ → ADP-D-glycero-D-manno-heptose + Diphosphate in the cytosol. D-glycero-D-manno-hepose 1-phosphate adenyltransferase (EC 2.7.7.70), encoded by rfaE.
- ADP-D-glycero-D-manno-heptose → ADP-L-glycero-D-manno-heptose in the cytosol. ADP-D-glycero-D-manno-heptose epimerase (EC 5.1.3.20), encoded by gmhD.
- NAD+ + UDP-D-glucuronate → CO2 + NADH + UDP-4-keto-pyranose in the cytosol. UDP-glucuronate C-4'' decarboxylase (EC 1.1.1.305), encoded by arnA.
- L-Glutamate + UDP-4-keto-pyranose ⇌ 2-Oxoglutarate + Uridine 5''-diphospho-{beta}-4-deoxy-4-amino-L-arabinose in the cytosol. UDP-4''-ketopentose:UDP-4-amino-4-deoxy-L-arabinose aminotransferase (EC 2.6.1.87), encoded by arnB.
- 10-Formyltetrahydrofolate + Uridine 5''-diphospho-{beta}-4-deoxy-4-amino-L-arabinose → H+ + 5,6,7,8-Tetrahydrofolate + Uridine 5''-diphospho-{beta}-4-deoxy-4-formamido-L-arabinose in the cytosol. UDP-L-Ara4N formyltransferase (EC 2.1.2.13), encoded by arnA.

Subsystem: Lipopolysaccharide Biosynthesis / Recycling